UDP-N-acetyl-alpha-D-glucosamine biosynthesis in Prochlorococcus marinus (strain AS9601)

Class: Nucleotide-sugar biosynthesis

Sub-pathway: N-acetyl-alpha-D-glucosamine 1-phosphate from alpha-D-glucosamine 6-phosphate (route II)
Step 2 of 2: Bifunctional protein GlmU, gene glmU (A9601_06671), UniProt A2BQ92, EC 2.7.7.23, 2.3.1.157
  alpha-D-glucosamine 1-phosphate + acetyl-CoA = N-acetyl-alpha-D-glucosamine 1-phosphate + CoA + H(+) [RHEA:13725]
  N-acetyl-alpha-D-glucosamine 1-phosphate + UTP + H(+) = UDP-N-acetyl-alpha-D-glucosamine + diphosphate [RHEA:13509]
  Cofactors: Mg(2+)
  Location: Cytoplasm
  Evidence for the pathway: by sequence model

Sub-pathway: UDP-N-acetyl-alpha-D-glucosamine from N-acetyl-alpha-D-glucosamine 1-phosphate
Step 1 of 1: Bifunctional protein GlmU, gene glmU (A9601_06671), UniProt A2BQ92, EC 2.7.7.23, 2.3.1.157
  alpha-D-glucosamine 1-phosphate + acetyl-CoA = N-acetyl-alpha-D-glucosamine 1-phosphate + CoA + H(+) [RHEA:13725]
  N-acetyl-alpha-D-glucosamine 1-phosphate + UTP + H(+) = UDP-N-acetyl-alpha-D-glucosamine + diphosphate [RHEA:13509]
  Cofactors: Mg(2+)
  Location: Cytoplasm
  Evidence for the pathway: by sequence model
